TSC11 (SGD:S000000895)
Organism: Saccharomyces cerevisiae S288C
Type: Gene Ontology causal activity model

Annotated activities:
- TSC11 acts in fungal-type cell wall organization [genetic interaction: PMID 15809876]
- TSC11 acts in establishment or maintenance of actin cytoskeleton polarity [physical interaction: PMID 12408816]
- TSC11 acts in sphingolipid biosynthetic process [mutant phenotype: PMID 9804843]
- TSC11 acts in regulation of cell growth [physical interaction: PMID 12408816]
Other statements:
- TSC11 (located in cytosol) [high throughput direct assay: PMID 26928762]
- TSC11 (part of TORC2 complex) [physical interaction: PMID 12408816]